Organism: Mus musculus

Ligands in cell-cell communication lists:
Ptprg (Receptor-type tyrosine-protein phosphatase gamma): listed by ConnectomeDB2025; PMID 20133774

Receptor: Cntn6
Protein name: Contactin-6